# Zinc finger imprinted 3 (gene Zim3, UniProt A9P499, BMDBP02347)

Organism: Bos taurus
Type: enzyme
General function: Involved in nucleic acid binding

## Associated metabolites
Zinc